Curated chemical-gene interactions, Comparative Toxicogenomics Database
Organism: Mus musculus

The compound results in decreased expression of protein:
- Ctf1, Hif1a (PMID 16507596)
- Ifng, Il4 (PMID 14624943)
- Nos3 (PMID 11597945)

The compound deficiency results in increased expression of mRNA:
- Il1b, Tnf (PMID 19735175)

The compound results in decreased activity of protein:
- Cat (PMID 11597945)

The compound deficiency results in increased expression of protein:
- Ccl2 (PMID 19735175)

The compound results in decreased expression of mRNA:
- Pon2 (PMID 15544923)

The compound results in increased activity of protein:
- Pon3 (PMID 12615656)

Interactions in context:
- Hexachlorocyclohexane inhibits the reaction [[Resveratrol co-treated with Ascorbic Acid co-treated with Thioctic Acid co-treated with the compound] results in increased activity of ACHE protein] (PMID 20663516)
- [Resveratrol co-treated with Ascorbic Acid co-treated with Thioctic Acid co-treated with the compound] results in increased activity of ACHE protein (PMID 20663516)
- the compound inhibits the reaction [Ethanol results in decreased expression of ALB protein] (PMID 21086752)
- the compound inhibits the reaction [APOE mutant form results in increased abundance of 8,12-iso-isoprostane F2alpha-VI] (PMID 16303615)
- the compound inhibits the reaction [Aluminum results in increased cleavage of APP protein] (PMID 12039845)
- the compound inhibits the reaction [[ferrous chloride results in increased abundance of Iron] which results in increased expression of AQP4 protein] (PMID 30914277)
- the compound inhibits the reaction [Galactose results in increased expression of BAX protein] (PMID 31431007)
- Hexachlorocyclohexane inhibits the reaction [[Resveratrol co-treated with Ascorbic Acid co-treated with Thioctic Acid co-treated with the compound] results in increased activity of BCHE protein] (PMID 20663516)
- [Resveratrol co-treated with Ascorbic Acid co-treated with Thioctic Acid co-treated with the compound] results in increased activity of BCHE protein (PMID 20663516)
- the compound inhibits the reaction [titanium dioxide results in increased activity of CASP3 protein] (PMID 30626778)
- [the compound co-treated with coenzyme Q10] inhibits the reaction [sodium arsenite results in decreased activity of CAT protein] (PMID 29948670)
- the compound inhibits the reaction [Cadmium Chloride results in decreased activity of CAT protein] (PMID 17262218)
- the compound inhibits the reaction [Ethanol results in decreased activity of CAT protein] (PMID 21086752)
- the compound inhibits the reaction [fipronil results in decreased activity of CAT protein] (PMID 25721553)
- the compound inhibits the reaction [Hydrogen Peroxide results in increased expression of CAV1 protein] (PMID 12134086)
- alpha-Tocopherol inhibits the reaction [the compound deficiency results in increased expression of CCL2 protein] (PMID 19735175)
- Quercetin inhibits the reaction [the compound deficiency results in increased expression of CCL2 protein] (PMID 19735175)
- the compound inhibits the reaction [Ethanol results in decreased activity of CEBPA protein] (PMID 16737972)
- the compound inhibits the reaction [Ethanol results in decreased expression of CEBPA protein] (PMID 16737972)
- the compound inhibits the reaction [Endosulfan results in decreased expression of CR1L mRNA] (PMID 23208437)
- the compound inhibits the reaction [Endosulfan results in decreased expression of CR2 mRNA] (PMID 23208437)
- the compound inhibits the reaction [Endosulfan results in decreased expression of CR2 protein] (PMID 23208437)
- the compound inhibits the reaction [titanium dioxide results in increased expression of CRP protein] (PMID 30626778)
- the compound inhibits the reaction [titanium dioxide results in increased secretion of CXCL8 protein] (PMID 30626778)
- the compound inhibits the reaction [pyrazole results in increased expression of CYP2A5 mRNA] (PMID 12499123, 14610226)
- the compound promotes the reaction [Alcohols results in increased expression of FOS mRNA] (PMID 18814483)
- the compound inhibits the reaction [sodium arsenite results in decreased activity of G6PD protein] (PMID 19635623)
- the compound inhibits the reaction [Alcohols results in increased expression of GCLC mRNA] (PMID 18814483)
- the compound inhibits the reaction [Wortmannin results in decreased expression of GSK3B protein modified form] (PMID 15842767)
- the compound inhibits the reaction [Cadmium results in decreased activity of GSR protein] (PMID 17262218)
- the compound inhibits the reaction [Ethanol results in decreased activity of GSR protein] (PMID 21086752)
- the compound inhibits the reaction [Ethanol results in decreased expression of HAMP mRNA] (PMID 16737972)
- the compound inhibits the reaction [Galactose results in decreased expression of HMOX1 mRNA] (PMID 31431007)
- the compound inhibits the reaction [Galactose results in decreased expression of HMOX1 protein] (PMID 31431007)
- the compound inhibits the reaction [Urethane promotes the reaction [RAF1 protein binds to HRAS protein]] (PMID 11062179)
- the compound inhibits the reaction [pyrazole results in increased expression of HSPA5 protein] (PMID 18068688)
- the compound inhibits the reaction [Ethanol results in increased activity of IFNG protein] (PMID 21086752)
- the compound inhibits the reaction [Ethanol results in increased activity of IL10 protein] (PMID 21086752)
- the compound inhibits the reaction [Ozone results in increased expression of IL13 protein] (PMID 30090343)
- alpha-Tocopherol inhibits the reaction [the compound deficiency results in increased expression of IL1B mRNA] (PMID 19735175)
- Quercetin inhibits the reaction [the compound deficiency results in increased expression of IL1B mRNA] (PMID 19735175)
- the compound inhibits the reaction [Ozone results in increased expression of IL4 protein] (PMID 30090343)
- the compound inhibits the reaction [Ozone results in increased expression of IL5 protein] (PMID 30090343)
- [Selenium co-treated with the compound co-treated with Vanadium co-treated with Chromium] results in increased expression of INS1 mRNA (PMID 20108212)
- [Selenium co-treated with the compound co-treated with Vanadium co-treated with Chromium] results in increased expression of INS1 protein (PMID 20108212)
- the compound promotes the reaction [Alcohols results in increased expression of JUN mRNA] (PMID 18814483)
- the compound inhibits the reaction [Urethane results in increased phosphorylation of and results in increased activity of MAP3K1 protein] (PMID 11062179)
- the compound inhibits the reaction [Urethane results in increased phosphorylation of and results in increased activity of MAPK1 protein] (PMID 11062179)
- the compound inhibits the reaction [Urethane results in increased phosphorylation of and results in increased activity of MAPK3 protein] (PMID 11062179)
- the compound inhibits the reaction [Wortmannin results in increased phosphorylation of MAPT protein] (PMID 15842767)
- the compound inhibits the reaction [Copper results in increased activity of MT1 promoter] (PMID 14576086)
- the compound inhibits the reaction [Galactose results in decreased expression of NFE2L2 mRNA] (PMID 31431007)
- the compound inhibits the reaction [Galactose results in decreased expression of NFE2L2 protein] (PMID 31431007)
- the compound inhibits the reaction [Ozone results in decreased expression of NFE2L2 protein] (PMID 30090343)
- the compound inhibits the reaction [Alcohols results in increased expression of NFKBIA mRNA] (PMID 18814483)
- the compound inhibits the reaction [Platelet Activating Factor results in increased degradation of NFKBIA protein] (PMID 10921504)
- the compound inhibits the reaction [Galactose results in decreased expression of NQO1 mRNA] (PMID 31431007)
- the compound inhibits the reaction [Ozone results in decreased expression of NQO1 protein] (PMID 30090343)
- the compound inhibits the reaction [mezerein results in increased activity of ODC1 protein] (PMID 3098411)
- the compound inhibits the reaction [Tetradecanoylphorbol Acetate results in increased activity of ODC1 protein] (PMID 3098411)
- the compound inhibits the reaction [Urethane results in increased activity of ODC1 protein] (PMID 11062179)
- the compound inhibits the reaction [Urethane results in increased expression of PCNA protein] (PMID 11062179)
- the compound results in decreased expression of and results in decreased activity of PON2 protein (PMID 15544923)
- the compound inhibits the reaction [Excitatory Amino Acid Agents results in increased expression of PTGS2 mRNA] (PMID 16012341)
- the compound inhibits the reaction [Excitatory Amino Acid Agents results in increased expression of PTGS2 protein] (PMID 16012341)
- the compound inhibits the reaction [JP8 aviation fuel results in increased expression of PTGS2 mRNA] (PMID 19095747)
- the compound inhibits the reaction [Alcohols results in increased expression of RELA mRNA] (PMID 18814483)
- the compound inhibits the reaction [Ethanol results in increased expression of RELA mRNA] (PMID 20067348)
- the compound inhibits the reaction [Galactose results in increased expression of RELA protein] (PMID 31431007)
- the compound inhibits the reaction [Ethanol results in increased expression of SLC11A2 protein] (PMID 16737972)
- the compound inhibits the reaction [Ethanol results in increased activity of TGFB1 protein] (PMID 21086752)
- alpha-Tocopherol inhibits the reaction [the compound deficiency results in increased expression of TNF mRNA] (PMID 19735175)
- Quercetin inhibits the reaction [the compound deficiency results in increased expression of TNF mRNA] (PMID 19735175)
- the compound inhibits the reaction [Ethanol results in increased activity of TNF protein] (PMID 21086752)
- the compound inhibits the reaction [Platelet Activating Factor results in increased expression of TNF mRNA] (PMID 10921504)
- the compound inhibits the reaction [Ozone results in increased expression of TSLP protein] (PMID 30090343)
- TTPA affects the abundance of the compound (PMID 11095717)
- the compound inhibits the reaction [Ethanol results in increased activity of VEGFA protein] (PMID 21086752)

Effects on cell and tissue processes:
- Fluorouracil promotes the reaction [the compound results in increased apoptotic process], in Colon, Tumor Cells, Cultured (PMID 9359698)
- the compound inhibits the reaction [Ethanol results in increased apoptotic process], in Liver (PMID 20067348)
- the compound results in decreased apoptotic process, in Liver (PMID 9537283)
- the compound results in decreased apoptotic process, in Spleen, Monocytes (PMID 17301426)
- the compound results in increased apoptotic process, in Colon, Tumor Cells, Cultured (PMID 9359698)
- the compound inhibits the reaction [Excitatory Amino Acid Agents results in increased cell death], in Hippocampus, Neurons (PMID 16012341)
- the compound affects the reaction [Dinitrochlorobenzene affects cell population proliferation], in Lymph Nodes (PMID 9675703)
- [the compound co-treated with sesamin] inhibits the reaction [deoxynivalenol results in decreased cell population proliferation], in Leydig Cells, Cell Line, Tumor (PMID 26783879)
- the compound inhibits the reaction [Dieldrin results in increased cell population proliferation], in Liver (PMID 9537283)
- the compound inhibits the reaction [Urethane results in increased cell population proliferation], in Lung (PMID 11062179)
- the compound results in increased cell population proliferation, in Liver (PMID 9537283)
- the compound inhibits the reaction [Ethanol results in increased detection of oxidative stress], in Liver (PMID 20067348)
- the compound affects the reaction [phenanthrene results in decreased exploration behavior] (PMID 34453960)
- [the compound co-treated with coenzyme Q10] inhibits the reaction [sodium arsenite results in decreased glutathione biosynthetic process], in Brain (PMID 29948670)
- the compound inhibits the reaction [Ethanol results in decreased glutathione biosynthetic process], in Hepatocytes, Cells, Cultured (PMID 16540368)
- the compound inhibits the reaction [Asbestos, Crocidolite results in increased lipid catabolic process], in Epidermis, Cell Line, Transformed (PMID 16356492)
- the compound inhibits the reaction [Ethanol results in increased lipid catabolic process], in Hepatocytes, Cells, Cultured (PMID 16540368)
- the compound inhibits the reaction [fipronil results in increased lipid catabolic process], in Liver (PMID 25721553)
- [Ascorbic Acid co-treated with the compound co-treated with Thioctic Acid] inhibits the reaction [Hexachlorocyclohexane results in increased membrane lipid catabolic process], in Testis (PMID 21452598)
- [Ascorbic Acid co-treated with the compound] results in decreased membrane lipid catabolic process, in Cornea, Endothelium, Cells, Cultured (PMID 16187034)
- the compound affects membrane lipid catabolic process, in Aorta (PMID 11095717)
- the compound affects the reaction [[Ferrous Compounds co-treated with Ascorbic Acid] results in increased membrane lipid catabolic process], in Blood Cells, Lymphocytes, Cell Line, Tumor (PMID 8900400)
- [the compound co-treated with edelfosine] inhibits the reaction [[Ferrous Compounds co-treated with Ascorbic Acid] results in increased membrane lipid catabolic process], in Blood Cells, Lymphocytes, Cell Line, Tumor (PMID 8900400)
- the compound inhibits the reaction [Alcohols results in increased membrane lipid catabolic process], in Cerebral Cortex (PMID 18814483)
- the compound inhibits the reaction [APP protein results in increased membrane lipid catabolic process] (PMID 15364477)
- the compound inhibits the reaction [Asbestos, Crocidolite results in increased membrane lipid catabolic process], in Macrophages (PMID 2540689)
- the compound inhibits the reaction [Cocaine results in increased membrane lipid catabolic process], in Corpus Striatum (PMID 19822180)
- the compound inhibits the reaction [Cocaine results in increased membrane lipid catabolic process], in Prefrontal Cortex (PMID 19822180)
- the compound results in decreased membrane lipid catabolic process, in Spleen (PMID 9675703)
- the compound results in decreased membrane lipid catabolic process, in Lymph Nodes (PMID 9675703)
- the compound inhibits the reaction [1-Methyl-4-phenylpyridinium results in increased negative regulation of cell population proliferation], in Substantia Nigra, Neurons, Cells, Cultured (PMID 30513525)
- the compound inhibits the reaction [Ozone results in increased positive regulation of mast cell degranulation], in Lung (PMID 30090343)
- the compound inhibits the reaction [Ozone results in increased positive regulation of response to oxidative stress], in Lung (PMID 30090343)
- [sesamin co-treated with the compound] inhibits the reaction [deoxynivalenol results in increased reactive oxygen species biosynthetic process], in Leydig Cells, Cell Line, Tumor (PMID 26783879)
- [sesamin co-treated with the compound] inhibits the reaction [Zearalenone results in increased reactive oxygen species biosynthetic process], in Leydig Cells, Cell Line, Tumor (PMID 26783879)
- the compound inhibits the reaction [deoxynivalenol results in increased reactive oxygen species biosynthetic process], in Leydig Cells, Cell Line, Tumor (PMID 26783879)
- the compound inhibits the reaction [Zearalenone results in increased reactive oxygen species biosynthetic process], in Leydig Cells, Cell Line, Tumor (PMID 26783879)
- the compound inhibits the reaction [[phenanthrene affects reactive oxygen species metabolic process] which results in increased abundance of Reactive Oxygen Species], in Brain (PMID 34453960)
- [Dietary Fats co-treated with Dietary Sucrose co-treated with Sodium, Dietary co-treated with Cellulose deficiency co-treated with Folic Acid deficiency co-treated with the compound deficiency co-treated with Vitamin D deficiency co-treated with Starch deficiency] affects regulation of DNA methylation, in Tail (PMID 27496716)
- [[Dietary Fats co-treated with Dietary Sucrose co-treated with Sodium, Dietary co-treated with Cellulose deficiency co-treated with Folic Acid deficiency co-treated with the compound deficiency co-treated with Vitamin D deficiency co-treated with Starch deficiency] affects regulation of DNA methylation] which results in decreased methylation of ESR1 gene, in Tail (PMID 27496716)
- [[Dietary Fats co-treated with Dietary Sucrose co-treated with Sodium, Dietary co-treated with Cellulose deficiency co-treated with Folic Acid deficiency co-treated with the compound deficiency co-treated with Vitamin D deficiency co-treated with Starch deficiency] affects regulation of DNA methylation] which results in increased methylation of IGF2 gene, in Tail (PMID 27496716)
- the compound affects the reaction [Dinitrochlorobenzene affects regulation of organ growth], in Lymph Nodes (PMID 9675703)
- [Selenium co-treated with Vitamin A co-treated with Ascorbic Acid co-treated with the compound] inhibits the reaction [6-hydroxy-5-((p- sulfophenyl)azo)-2-naphthalenesulfonic acid disodium salt results in increased replication-born double-strand break repair via sister chromatid exchange], in Bone Marrow (PMID 22342611)
- the compound inhibits the reaction [Alcohols results in increased response to oxidative stress], in Cerebral Cortex (PMID 18814483)
- the compound inhibits the reaction [Amiodarone results in increased response to oxidative stress], in Hepatocytes, Cells, Cultured (PMID 17487265)
- the compound inhibits the reaction [Cocaine results in increased response to oxidative stress], in Brain (PMID 19822180)
- the compound results in decreased response to oxidative stress, in Plasma (PMID 11597945)
- the compound results in decreased response to oxidative stress, in Blastocyst (PMID 12477524)
- the compound results in decreased response to oxidative stress, in Brain (PMID 17086105)
- the compound inhibits the reaction [Ethanol affects S-adenosylmethionine biosynthetic process], in Hepatocytes, Cells, Cultured (PMID 16540368)
- the compound inhibits the reaction [fenamidone results in increased superoxide anion generation], in Cerebral Cortex, Neurons, Cells, Cultured (PMID 27029645)
- the compound inhibits the reaction [fipronil results in decreased superoxide dismutase activity], in Liver (PMID 25721553)
- [[9,10-Dimethyl-1,2-benzanthracene co-treated with Tetradecanoylphorbol Acetate] affects vitamin E metabolic process] which results in decreased abundance of the compound, in Skin (PMID 32662567)
- beta-elemene inhibits the reaction [[[9,10-Dimethyl-1,2-benzanthracene co-treated with Tetradecanoylphorbol Acetate] affects vitamin E metabolic process] which results in decreased abundance of the compound], in Skin (PMID 32662567)

Compound: Vitamin E (MeSH D014810)
